Curated chemical-gene interactions, Comparative Toxicogenomics Database
Organism: Rattus norvegicus

The compound results in increased expression of protein:
- Gsta3, Gsta5, Gstm3, Gstp1, Gstt1 (PMID 9794803)
- Hmox1, Nfe2l2 (PMID 22664424)

The compound results in increased activity of protein:
- Cat, Gsr, Hmox1, Nqo1 (PMID 22664424)

The compound results in increased expression of mRNA:
- Cyp1a1, Cyp1a2, Hmox1, Nqo1 (PMID 22664424)

The compound results in decreased activity of protein:
- Cyp3a2 (PMID 22664424)

The compound results in decreased expression of mRNA:
- Cyp3a2 (PMID 22664424)

Interactions in context:
- the compound results in increased activity of [CYP1A1 protein co-treated with CYP1A2 protein] (PMID 22664424)

Effects on cell and tissue processes:
- the compound results in increased cellular aldehyde metabolic process, in Hepatocytes, Cell Line (PMID 28821405)
- the compound results in increased glutathione transferase activity, in Liver (PMID 9794803)
- [the compound results in increased glutathione transferase activity] which results in increased abundance of 1-chloro-2,4-dinitrobenzene-glutathione conjugate, in Liver (PMID 9794803)
- [the compound results in increased glutathione transferase activity] which results in increased metabolism of Ethylene Dibromide, in Liver (PMID 9794803)
- [the compound results in increased glutathione transferase activity] which results in increased metabolism of Methylene Chloride, in Liver (PMID 9794803)

Compound: benzyl isothiocyanate (MeSH C031403)
